One subsystem of papla-GEM, a genome-scale metabolic model of Papiliotrema laurentii: 18 reactions and 13 genes.

1. aldehyde dehydrogenase (3-aminopropanal, NAD), EC 1.2.1.3
   3-aminopropanal + H2O + NAD → beta-alanine + 2 H+ + NADH  (cytoplasm)
   Genes: PAPLA_01760 or PAPLA_02435 or PAPLA_03515 or PAPLA_04152 or PAPLA_04722 or PAPLA_05667

2. aldehyde dehydrogenase (phenylacetaldehyde, NAD), EC 1.2.1.3
   H2O + NAD + phenylacetaldehyde → 2 H+ + NADH + phenylacetic acid  (cytoplasm)
   Genes: PAPLA_01760 or PAPLA_02435 or PAPLA_03515 or PAPLA_04152 or PAPLA_04722 or PAPLA_05667

3. acetaldehyde dehydrogenase, EC 1.2.1.3
   acetaldehyde + H2O + NAD → acetate + H+ + NADH  (cytoplasm)
   Genes: PAPLA_00036 or PAPLA_01760 or PAPLA_02435 or PAPLA_03515 or PAPLA_04152 or PAPLA_04722 or PAPLA_05667

4. 2-aminoadipate transaminase, EC 2.6.1.39, 2.6.1.57, 2.6.1.7
   2-oxoadipic acid + L-glutamate ⇌ 2-oxoglutarate + L-2-aminoadipate  (cytoplasm)
   Genes: PAPLA_04670

5. aspartate transaminase, EC 2.6.1.1
   2-oxoglutarate + L-aspartate ⇌ L-glutamate + oxaloacetate  (cytoplasm)
   Genes: PAPLA_05474 or PAPLA_05606

6. histidinol-phosphate transaminase, EC 2.6.1.9
   3-(imidazol-4-yl)-2-oxopropyl dihydrogen phosphate + L-glutamate → 2-oxoglutarate + L-histidinol phosphate  (cytoplasm)
   Genes: PAPLA_03759

7. L-erythro-4-hydroxyglutamate:2-oxoglutarate aminotransferase, EC 2.6.1.1
   2-oxoglutarate + erythro-4-hydroxy-L-glutamic acid → 4-hydroxy-2-oxoglutarate + L-glutamate  (cytoplasm)
   Genes: PAPLA_05474 or PAPLA_05606

8. phenylalanine transaminase, EC 2.6.1.39, 2.6.1.57
   2-oxoglutarate + L-phenylalanine ⇌ keto-phenylpyruvate + L-glutamate  (cytoplasm)
   Genes: PAPLA_03757

9. phenylalanine transaminase, EC 2.6.1.57, 2.6.1.7
   L-phenylalanine + pyruvate ⇌ keto-phenylpyruvate + L-alanine  (cytoplasm)
   Genes: PAPLA_03757

10. tryptophan transaminase, EC 2.6.1.57, 2.6.1.7
   keto-phenylpyruvate + L-tryptophan → indole-3-pyruvate + L-phenylalanine  (cytoplasm)
   Genes: PAPLA_03757

11. tyrosine transaminase, EC 2.6.1.57, 2.6.1.7
   3-(4-hydroxyphenyl)pyruvate + L-alanine ⇌ L-tyrosine + pyruvate  (cytoplasm)
   Genes: PAPLA_03757

12. tyrosine transaminase, EC 2.6.1.39, 2.6.1.57
   3-(4-hydroxyphenyl)pyruvate + L-glutamate ⇌ 2-oxoglutarate + L-tyrosine  (cytoplasm)
   Genes: PAPLA_03757

13. tryptophan transaminase, EC 2.6.1.39, 2.6.1.57
   2-oxoglutarate + L-tryptophan → indole-3-pyruvate + L-glutamate  (cytoplasm)
   Genes: PAPLA_03757

14. aspartate transaminase, EC 2.6.1.1
   L-glutamate + oxaloacetate → 2-oxoglutarate + L-aspartate  (mitochondrion)
   Genes: PAPLA_05055 or PAPLA_05474 or PAPLA_05606

15. L-erythro-4-hydroxyglutamate:2-oxoglutarate aminotransferase, EC 2.6.1.1
   2-oxoglutarate + erythro-4-hydroxy-L-glutamic acid → 4-hydroxy-2-oxoglutarate + L-glutamate  (mitochondrion)
   Genes: PAPLA_05055 or PAPLA_05474 or PAPLA_05606

16. aspartate transaminase, EC 2.6.1.1
   2-oxoglutarate + L-aspartate ⇌ L-glutamate + oxaloacetate  (peroxisome)
   Genes: PAPLA_05474 or PAPLA_05606

17. tyrosine transaminase, EC 2.6.1.1
   3-(4-hydroxyphenyl)pyruvate + L-glutamate → 2-oxoglutarate + L-tyrosine  (peroxisome)
   Genes: PAPLA_05474 or PAPLA_05606

18. L-erythro-4-hydroxyglutamate:2-oxoglutarate aminotransferase, EC 2.6.1.1
   2-oxoglutarate + erythro-4-hydroxy-L-glutamic acid → 4-hydroxy-2-oxoglutarate + L-glutamate  (peroxisome)
   Genes: PAPLA_05474 or PAPLA_05606

Subsystem: Phenylalanine metabolism